NN-dihydroxy-n-homo-methionine (cpd36461) in ModelSEED biochemistry

formula C5H10NO4RS, charge -1; SMILES CS*CC[C@@H](C(=O)[O-])N(O)O

Synonyms: an L-N,N-dihydroxypolyhomomethionine

MetaCyc NN-dihydroxy-n-homo-methionine

Formed in:
- O2 + Reduced flavin + N-hydroxy-n-homo-methionine <=> H2O + H+ + Flavin + NN-dihydroxy-n-homo-methionine (rxn40838)
Consumed in:
- H+ + NN-dihydroxy-n-homo-methionine <=> H2O + CO2 + CPD-19472 (rxn47035)